Bleomycin (part 2 of 4)
Mus musculus, Comparative Toxicogenomics Database, MeSH D001761

- Cannabidiol analog inhibits the reaction [Bleomycin results in decreased expression of FGF21 protein] (PMID 30825431)
- Cannabidiol analog promotes the reaction [Bleomycin results in increased expression of FGF7 protein] (PMID 30825431)
- lenabasum inhibits the reaction [Bleomycin results in increased expression of FGF7 protein] (PMID 30825431)
- [Bleomycin co-treated with Soot] results in increased expression of FN1 protein (PMID 31302203)
- Dexamethasone inhibits the reaction [Bleomycin results in increased expression of FN1 mRNA] (PMID 28300665)
- Dexamethasone inhibits the reaction [Bleomycin results in increased expression of FN1 protein] (PMID 28300665)
- geranylgeranylacetone inhibits the reaction [Bleomycin results in increased expression of FN1 mRNA] (PMID 37307957)
- geranylgeranylacetone inhibits the reaction [Bleomycin results in increased expression of FN1 protein] (PMID 37307957)
- Grape Seed Extract inhibits the reaction [Bleomycin results in increased expression of FN1 mRNA] (PMID 28300665)
- Grape Seed Extract inhibits the reaction [Bleomycin results in increased expression of FN1 protein] (PMID 28300665)
- honokiol inhibits the reaction [Bleomycin results in increased expression of FN1 protein] (PMID 32032644)
- MIR182 affects the reaction [Bleomycin results in increased expression of FN1 protein] (PMID 31884830)
- OGG1 protein affects the reaction [Bleomycin results in increased expression of FN1 protein] (PMID 35654123)
- OGG1 protein inhibits the reaction [TH5487 inhibits the reaction [Bleomycin results in increased expression of FN1 protein]] (PMID 35654123)
- OGG1 protein promotes the reaction [Bleomycin results in increased expression of FN1 protein] (PMID 35654123)
- pirfenidone inhibits the reaction [Bleomycin results in increased expression of FN1 protein] (PMID 35654123)
- Soot promotes the reaction [Bleomycin results in increased expression of FN1 mRNA] (PMID 25071917)
- TH5487 inhibits the reaction [Bleomycin results in increased expression of FN1 protein] (PMID 35654123)
- Thioctic Acid inhibits the reaction [Bleomycin results in increased expression of FN1 mRNA] (PMID 35187969)
- Bleomycin results in increased expression of [JUN protein binds to FOS protein] (PMID 37399107)
- thymoquinone inhibits the reaction [Bleomycin results in increased expression of FSHB protein] (PMID 34818114)
- [Etoposide co-treated with Cisplatin co-treated with Bleomycin] results in decreased expression of GANAB protein (PMID 29733421)
- S1PR5 protein affects the reaction [Bleomycin results in increased expression of GATA3 mRNA] (PMID 29033951)
- caffeic acid phenethyl ester inhibits the reaction [Bleomycin results in decreased expression of GCLC protein] (PMID 23570914)
- Cannabidiol analog inhibits the reaction [Bleomycin results in increased expression of HCLS1 mRNA] (PMID 30825431)
- lenabasum inhibits the reaction [Bleomycin results in increased expression of HCLS1 mRNA] (PMID 30825431)
- Berberine inhibits the reaction [Bleomycin results in decreased expression of HGF mRNA] (PMID 29408570)
- Cannabidiol analog inhibits the reaction [Bleomycin results in decreased expression of HGF protein] (PMID 30825431)
- lenabasum promotes the reaction [Bleomycin results in decreased expression of HGF protein] (PMID 30825431)
- Dinoprostone inhibits the reaction [Bleomycin results in increased expression of HIF1A mRNA] (PMID 28434932)
- HIF1A protein affects the reaction [Dinoprostone inhibits the reaction [Bleomycin results in increased expression of TGFB3 mRNA]] (PMID 28434932)
- [HIF1A protein co-treated with Dinoprostone] affects the reaction [Bleomycin results in increased expression of TGFB1 mRNA] (PMID 28434932)
- [HIF1A protein co-treated with Dinoprostone] affects the reaction [Bleomycin results in increased expression of TGFB2 mRNA] (PMID 28434932)
- [HIF1A protein co-treated with Dinoprostone] affects the reaction [Bleomycin results in increased expression of TGFBR1 mRNA] (PMID 28434932)
- [HIF1A protein co-treated with Dinoprostone] affects the reaction [Bleomycin results in increased expression of TGFBR2 mRNA] (PMID 28434932)
- Bleomycin inhibits the reaction [Azacitidine results in decreased expression of and results in increased secretion of HMGB1 protein] (PMID 32278510)
- Bleomycin inhibits the reaction [Azacitidine results in decreased expression of HMGB1 mRNA] (PMID 32278510)
- PPARA protein affects the reaction [Bleomycin results in increased expression of HMOX1 protein] (PMID 16317386)
- geranylgeranylacetone promotes the reaction [Bleomycin results in increased expression of HSPA1A mRNA] (PMID 37307957)
- geranylgeranylacetone promotes the reaction [Bleomycin results in increased expression of HSPA1B mRNA] (PMID 37307957)
- Cannabidiol analog inhibits the reaction [Bleomycin results in increased expression of IFITM1 mRNA] (PMID 30825431)
- lenabasum inhibits the reaction [Bleomycin results in increased expression of IFITM1 mRNA] (PMID 30825431)
- [SPL-334 co-treated with Bleomycin] results in increased expression of IFNG protein (PMID 26209236)
- bufotalin inhibits the reaction [Bleomycin results in increased expression of IL10 protein] (PMID 38158113)
- bufotalin inhibits the reaction [Bleomycin results in increased expression of IL13 protein] (PMID 38158113)
- IL13 gene mutant form results in decreased susceptibility to Bleomycin (PMID 15322207)
- IL13 protein affects the reaction [Bleomycin results in increased expression of RETNLA mRNA] (PMID 15322207)
- Cannabidiol analog inhibits the reaction [Bleomycin results in increased expression of IL13RA1 mRNA] (PMID 30825431)
- lenabasum inhibits the reaction [Bleomycin results in increased expression of IL13RA1 mRNA] (PMID 30825431)
- Curcumin inhibits the reaction [Bleomycin results in increased expression of IL17A mRNA] (PMID 35716765)
- 12-(3-adamantan-1-ylureido)dodecanoic acid inhibits the reaction [Bleomycin results in increased expression of IL1B mRNA] (PMID 28694203)
- 12-(3-adamantan-1-ylureido)dodecanoic acid inhibits the reaction [Bleomycin results in increased expression of IL1B protein] (PMID 28694203)
- 2-((dimethylamino)methyl)-9-hydroxythieno(2,3-c)isoquinolin-5(4H)-one inhibits the reaction [Bleomycin results in increased expression of IL1B protein] (PMID 27704718)
- [Bleomycin co-treated with Cannabidiol analog] results in decreased expression of IL1B mRNA (PMID 30033591)
- [Bleomycin co-treated with Rosiglitazone] results in decreased expression of IL1B mRNA (PMID 30033591)
- bufotalin inhibits the reaction [Bleomycin results in increased expression of IL1B protein] (PMID 38158113)
- Calcitriol inhibits the reaction [Bleomycin results in increased expression of IL1B mRNA] (PMID 26520185)
- Dexamethasone inhibits the reaction [Bleomycin results in increased expression of IL1B mRNA] (PMID 28300665, 28694203)
- Dexamethasone inhibits the reaction [Bleomycin results in increased expression of IL1B protein] (PMID 28694203)
- Grape Seed Extract inhibits the reaction [Bleomycin results in increased expression of IL1B mRNA] (PMID 28300665)
- honokiol inhibits the reaction [Bleomycin results in increased expression of IL1B protein] (PMID 32032644)
- N-((3-(aminomethyl)phenyl)methyl)ethanimidamide inhibits the reaction [Bleomycin results in increased expression of IL1B mRNA] (PMID 26526764)
- pirinixic acid inhibits the reaction [Bleomycin results in increased expression of IL1B protein] (PMID 16317386)
- PPARA protein affects the reaction [Bleomycin results in increased expression of IL1B protein] (PMID 16317386)
- Rosiglitazone inhibits the reaction [Bleomycin results in increased expression of IL1B protein] (PMID 19147827)
- SLCO2A1 gene mutant form promotes the reaction [Bleomycin results in increased expression of IL1B mRNA] (PMID 32828905)
- TRPM2 gene mutant form inhibits the reaction [Bleomycin results in increased secretion of IL1B protein] (PMID 26600069)
- verlukast inhibits the reaction [Bleomycin results in increased expression of IL1B protein] (PMID 17118201)
- zileuton inhibits the reaction [Bleomycin results in increased expression of IL1B protein] (PMID 17118201)
- Cannabidiol analog inhibits the reaction [Bleomycin results in increased expression of IL4 mRNA] (PMID 30033591)
- IL4 gene mutant form results in decreased susceptibility to Bleomycin (PMID 15322207)
- IL4 protein affects the reaction [Bleomycin results in increased expression of RETNLA mRNA] (PMID 15322207)
- IL4 protein affects the susceptibility to Bleomycin (PMID 12574379)
- Rosiglitazone inhibits the reaction [Bleomycin results in increased expression of IL4 mRNA] (PMID 30033591)
- Calcitriol inhibits the reaction [Bleomycin results in increased expression of IL6 mRNA] (PMID 26520185)
- Cannabidiol analog inhibits the reaction [Bleomycin results in increased expression of IL6 mRNA] (PMID 30033591)
- Curcumin inhibits the reaction [Bleomycin results in increased expression of IL6 mRNA] (PMID 35716765)
- Curcumin inhibits the reaction [Bleomycin results in increased expression of IL6 protein] (PMID 35716765)
- Dexamethasone inhibits the reaction [Bleomycin results in increased expression of IL6 mRNA] (PMID 28300665)
- Grape Seed Extract inhibits the reaction [Bleomycin results in increased expression of IL6 mRNA] (PMID 28300665)
- honokiol inhibits the reaction [Bleomycin results in increased expression of IL6 protein] (PMID 32032644)
- Oils, Volatile inhibits the reaction [Bleomycin results in increased expression of IL6 protein] (PMID 28850077)
- Rosiglitazone inhibits the reaction [Bleomycin results in increased expression of IL6 mRNA] (PMID 30033591)
- SPL-334 inhibits the reaction [Bleomycin results in increased expression of IL6 protein] (PMID 26209236)
- Cannabidiol analog inhibits the reaction [Bleomycin results in decreased expression of INSIG1 mRNA] (PMID 30825431)
- lenabasum inhibits the reaction [Bleomycin results in decreased expression of INSIG1 mRNA] (PMID 30825431)
- Cannabidiol analog inhibits the reaction [Bleomycin results in increased expression of ITGB2 mRNA] (PMID 30825431)
- lenabasum inhibits the reaction [Bleomycin results in increased expression of ITGB2 mRNA] (PMID 30825431)
- Curcumin inhibits the reaction [Bleomycin results in increased phosphorylation of JUN protein] (PMID 35716765)
- [Etoposide co-treated with Cisplatin co-treated with Bleomycin] results in increased expression of KIT protein (PMID 29733421)
- [Bleomycin co-treated with 1-nitropyrene] results in increased mutagenesis of KRAS gene (PMID 12616606)
- Cannabidiol analog inhibits the reaction [Bleomycin results in increased expression of LCP1 mRNA] (PMID 30825431)
- lenabasum inhibits the reaction [Bleomycin results in increased expression of LCP1 mRNA] (PMID 30825431)
- NOS2 protein affects the reaction [Bleomycin results in increased expression of LGALS3 protein] (PMID 26526764)
- Cannabidiol analog inhibits the reaction [Bleomycin results in increased expression of LGALS9 mRNA] (PMID 30825431)
- lenabasum inhibits the reaction [Bleomycin results in increased expression of LGALS9 mRNA] (PMID 30825431)
- thymoquinone inhibits the reaction [Bleomycin results in increased expression of LHB protein] (PMID 34818114)
- Cannabidiol analog inhibits the reaction [Bleomycin results in decreased expression of LHFPL6 mRNA] (PMID 30825431)
- lenabasum inhibits the reaction [Bleomycin results in decreased expression of LHFPL6 mRNA] (PMID 30825431)
- [Etoposide co-treated with Cisplatin co-treated with Bleomycin] results in decreased expression of LHX1 mRNA (PMID 29733421)
- Cannabidiol analog inhibits the reaction [Bleomycin results in increased expression of LPXN mRNA] (PMID 30825431)
- lenabasum inhibits the reaction [Bleomycin results in increased expression of LPXN mRNA] (PMID 30825431)
- Soot inhibits the reaction [Bleomycin results in increased expression of MAP1LC3B protein modified form] (PMID 31302203)
- Bleomycin results in increased phosphorylation of and results in increased activity of MAPK1 protein (PMID 23570914)
- U 0126 inhibits the reaction [Bleomycin results in increased phosphorylation of and results in increased activity of MAPK1 protein] (PMID 23570914)
- Bleomycin results in increased phosphorylation of and results in increased activity of MAPK3 protein (PMID 23570914)
- U 0126 inhibits the reaction [Bleomycin results in increased phosphorylation of and results in increased activity of MAPK3 protein] (PMID 23570914)
- Curcumin inhibits the reaction [Bleomycin results in increased phosphorylation of MAPK8 protein] (PMID 35716765)
- [Etoposide co-treated with Cisplatin co-treated with Bleomycin] results in decreased expression of MDH2 protein (PMID 29733421)
- MECP2 protein affects the susceptibility to Bleomycin (PMID 21435439)
- Bleomycin affects the localization of and affects the expression of MERTK protein (PMID 22687607)
- MIR100HG mRNA affects the reaction [Bleomycin results in increased expression of VIM mRNA] (PMID 35472619)
- MIR100HG mRNA affects the reaction [Bleomycin results in increased expression of VIM protein] (PMID 35472619)
- MIR182 affects the reaction [Bleomycin results in decreased expression of SMAD7 protein] (PMID 31884830)
- MIR182 affects the reaction [Bleomycin results in increased expression of TGFB1 protein] (PMID 31884830)
- MIR182 affects the reaction [Bleomycin results in increased phosphorylation of SMAD2 protein] (PMID 31884830)
- MIR182 affects the reaction [Bleomycin results in increased phosphorylation of SMAD3 protein] (PMID 31884830)
- MKLN1 mRNA alternative form affects the reaction [Bleomycin results in increased expression of VIM protein] (PMID 38460002)
- Bleomycin results in increased expression of and results in increased secretion of MMP2 protein (PMID 35716765)
- Curcumin inhibits the reaction [Bleomycin results in increased expression of and results in increased secretion of MMP2 protein] (PMID 35716765)
- Curcumin inhibits the reaction [Bleomycin results in increased expression of MMP2 mRNA] (PMID 35716765)
- Dinoprostone inhibits the reaction [Bleomycin results in increased expression of MMP3 mRNA] (PMID 28434932)
- MMP3 protein affects the reaction [Dinoprostone inhibits the reaction [Bleomycin results in increased expression of TGFB3 mRNA]] (PMID 28434932)
- [MMP3 protein co-treated with Dinoprostone] affects the reaction [Bleomycin results in increased expression of TGFB1 mRNA] (PMID 28434932)
- [MMP3 protein co-treated with Dinoprostone] affects the reaction [Bleomycin results in increased expression of TGFB2 mRNA] (PMID 28434932)
- [MMP3 protein co-treated with Dinoprostone] affects the reaction [Bleomycin results in increased expression of TGFBR1 mRNA] (PMID 28434932)
- [MMP3 protein co-treated with Dinoprostone] affects the reaction [Bleomycin results in increased expression of TGFBR2 mRNA] (PMID 28434932)
- honokiol inhibits the reaction [Bleomycin results in increased expression of MMP7 protein] (PMID 32032644)
- 12-(3-adamantan-1-ylureido)dodecanoic acid inhibits the reaction [Bleomycin results in increased expression of MMP9 mRNA] (PMID 28694203)
- 12-(3-adamantan-1-ylureido)dodecanoic acid inhibits the reaction [Bleomycin results in increased expression of MMP9 protein] (PMID 28694203)
- Bleomycin results in increased expression of and results in increased secretion of MMP9 protein (PMID 35716765)
- Curcumin inhibits the reaction [Bleomycin results in increased expression of and results in increased secretion of MMP9 protein] (PMID 35716765)
- Curcumin inhibits the reaction [Bleomycin results in increased expression of MMP9 mRNA] (PMID 35716765)
- Dexamethasone inhibits the reaction [Bleomycin results in increased expression of MMP9 mRNA] (PMID 28694203)
- Dexamethasone inhibits the reaction [Bleomycin results in increased expression of MMP9 protein] (PMID 28300665, 28694203)
- Grape Seed Extract inhibits the reaction [Bleomycin results in increased expression of MMP9 protein] (PMID 28300665)
- NOS2 protein affects the reaction [Bleomycin results in increased expression of MMP9 protein] (PMID 26526764)
- Oils, Volatile inhibits the reaction [Bleomycin results in increased activity of MPO protein] (PMID 28850077)
- pirinixic acid inhibits the reaction [Bleomycin results in increased activity of MPO protein] (PMID 16317386)
- verlukast inhibits the reaction [Bleomycin results in increased activity of MPO protein] (PMID 17118201)
- zileuton inhibits the reaction [Bleomycin results in increased activity of MPO protein] (PMID 17118201)
- MYC protein results in increased susceptibility to Bleomycin (PMID 10449034)
- caffeic acid phenethyl ester inhibits the reaction [Bleomycin results in decreased expression of NFE2L2 protein] (PMID 23570914)
- U 0126 inhibits the reaction [Bleomycin affects the localization of NFE2L2 protein] (PMID 23570914)
- U 0126 inhibits the reaction [Bleomycin results in increased phosphorylation of NFE2L2 protein] (PMID 23570914)
- NOS2 protein affects the reaction [Bleomycin results in increased activity of NFKB1 protein] (PMID 26526764)
- [Etoposide co-treated with Cisplatin co-treated with Bleomycin] results in decreased expression of NIT2 protein (PMID 29733421)
- 15-deoxy-delta(12,14)-prostaglandin J2 inhibits the reaction [Bleomycin results in increased expression of NOS2 protein] (PMID 15684285)
- 2-((dimethylamino)methyl)-9-hydroxythieno(2,3-c)isoquinolin-5(4H)-one inhibits the reaction [Bleomycin results in increased expression of NOS2 protein] (PMID 27704718)
- NOS2 protein affects the reaction [Bleomycin results in increased expression of RETNLA protein] (PMID 26526764)
- Rosiglitazone inhibits the reaction [Bleomycin results in increased expression of NOS2 protein] (PMID 15684285)
- geranylgeranylacetone inhibits the reaction [Bleomycin results in increased expression of NOX4 mRNA] (PMID 37307957)
- Thioctic Acid inhibits the reaction [Bleomycin results in increased expression of NOX4 mRNA] (PMID 35187969)
- [Etoposide co-treated with Cisplatin co-treated with Bleomycin] results in decreased expression of OAT protein (PMID 29733421)
- OGG1 protein affects the susceptibility to Bleomycin (PMID 35654123)
- pirfenidone inhibits the reaction [Bleomycin results in increased expression of OGG1 protein] (PMID 35654123)
- TH5487 inhibits the reaction [Bleomycin results in increased expression of OGG1 protein] (PMID 35654123)
- Bleomycin inhibits the reaction [Azacitidine results in increased cleavage of PARP1 protein] (PMID 32278510)
- [Etoposide co-treated with Cisplatin co-treated with Bleomycin] results in decreased expression of PCBP2 protein (PMID 29733421)
- Cannabidiol analog promotes the reaction [Bleomycin results in increased expression of PDGFAA protein] (PMID 30825431)
- lenabasum promotes the reaction [Bleomycin results in increased expression of PDGFAA protein] (PMID 30825431)
- Cannabidiol analog inhibits the reaction [Bleomycin results in decreased expression of PECAM1 protein] (PMID 30825431)
- Curcumin inhibits the reaction [Bleomycin results in decreased expression of PLAU mRNA] (PMID 35716765)
- Curcumin inhibits the reaction [Bleomycin results in decreased expression of PLAU protein] (PMID 35716765)
- Curcumin inhibits the reaction [Bleomycin results in decreased expression of PLAUR mRNA] (PMID 35716765)
- Curcumin inhibits the reaction [Bleomycin results in decreased expression of PLAUR protein] (PMID 35716765)
- Arsenic Trioxide inhibits the reaction [Bleomycin results in increased expression of PML protein] (PMID 24762191)
- POLB results in decreased susceptibility to Bleomycin (PMID 21251944)
- PPARA protein affects the reaction [Bleomycin results in increased expression of TNF protein] (PMID 16317386)
- PPARA protein results in decreased susceptibility to Bleomycin (PMID 16317386)
- lenabasum inhibits the reaction [Bleomycin results in decreased expression of PPARG protein] (PMID 27153807)
- Rosiglitazone inhibits the reaction [Bleomycin results in decreased expression of PPARG mRNA] (PMID 19147827)
- Cannabidiol analog inhibits the reaction [Bleomycin results in increased expression of PPFIA4 mRNA] (PMID 30825431)
- lenabasum inhibits the reaction [Bleomycin results in increased expression of PPFIA4 mRNA] (PMID 30825431)
- Cannabidiol analog promotes the reaction [Bleomycin results in increased expression of PRL2C2 protein] (PMID 30825431)
- lenabasum inhibits the reaction [Bleomycin results in increased expression of PRL2C2 protein] (PMID 30825431)
- [Etoposide co-treated with Cisplatin co-treated with Bleomycin] results in decreased expression of PSMD13 protein (PMID 29733421)
- Cannabidiol analog inhibits the reaction [Bleomycin results in increased expression of PTAFR mRNA] (PMID 30825431)
- lenabasum inhibits the reaction [Bleomycin results in increased expression of PTAFR mRNA] (PMID 30825431)
- ((3Z)-N-(3-chlorophenyl)-3-((3,5-dimethyl-4-((4-methylpiperazin-1-yl)carbonyl)-1H-pyrrol-2-yl)methylene)-N-methyl-2-oxo-2,3-dihydro-1H-indole-5-sulfonamide) inhibits the reaction [Berberine inhibits the reaction [Bleomycin results in decreased expression of PTEN mRNA]] (PMID 29408570)
- Berberine inhibits the reaction [Bleomycin results in decreased expression of PTEN mRNA] (PMID 29408570)
- Berberine inhibits the reaction [Bleomycin results in decreased expression of PTEN protein] (PMID 29408570)
- 2-((dimethylamino)methyl)-9-hydroxythieno(2,3-c)isoquinolin-5(4H)-one inhibits the reaction [Bleomycin results in increased expression of PTGS2 protein] (PMID 27704718)
- N-((3-(aminomethyl)phenyl)methyl)ethanimidamide inhibits the reaction [Bleomycin results in increased expression of PTGS2 mRNA] (PMID 26526764)
- Cannabidiol analog inhibits the reaction [Bleomycin results in increased expression of RAC2 mRNA] (PMID 30825431)
- lenabasum inhibits the reaction [Bleomycin results in increased expression of RAC2 mRNA] (PMID 30825431)
- Cannabidiol analog inhibits the reaction [Bleomycin results in decreased expression of RAD51AP1 mRNA] (PMID 30825431)
- lenabasum inhibits the reaction [Bleomycin results in decreased expression of RAD51AP1 mRNA] (PMID 30825431)
- Calcitriol inhibits the reaction [Bleomycin results in increased expression of RELA protein] (PMID 26520185)
- geranylgeranylacetone inhibits the reaction [Bleomycin results in increased expression of RELA mRNA] (PMID 37307957)
- honokiol inhibits the reaction [Bleomycin results in increased expression of RELA protein modified form] (PMID 32032644)
- methyl palmitate inhibits the reaction [Bleomycin results in increased expression of RELA protein] (PMID 21575650)
- STAT6 protein affects the reaction [Bleomycin results in increased expression of RETNLA mRNA] (PMID 15322207)
- Cannabidiol analog inhibits the reaction [Bleomycin results in decreased expression of ROBO1 mRNA] (PMID 30825431)
- lenabasum inhibits the reaction [Bleomycin results in decreased expression of ROBO1 mRNA] (PMID 30825431)
- [S1PR5 protein affects the susceptibility to Bleomycin] which affects the expression of S1PR1 protein (PMID 29033951)
- S1PR5 protein affects the reaction [Bleomycin results in increased expression of S1PR3 mRNA] (PMID 29033951)
- S1PR5 protein affects the reaction [Bleomycin results in increased expression of SMAD7 mRNA] (PMID 29033951)
- S1PR5 protein affects the susceptibility to Bleomycin (PMID 29033951)
- Cannabidiol analog inhibits the reaction [Bleomycin results in decreased expression of SCUBE3 mRNA] (PMID 30825431)
- lenabasum inhibits the reaction [Bleomycin results in decreased expression of SCUBE3 mRNA] (PMID 30825431)
- Cannabidiol analog inhibits the reaction [Bleomycin results in increased expression of SERPINB2 mRNA] (PMID 30825431)
- lenabasum inhibits the reaction [Bleomycin results in increased expression of SERPINB2 mRNA] (PMID 30825431)
- Cannabidiol analog inhibits the reaction [Bleomycin results in decreased expression of SERPINE1 protein] (PMID 30825431)
- Curcumin inhibits the reaction [Bleomycin results in increased expression of SERPINE1 mRNA] (PMID 35716765)
- Curcumin inhibits the reaction [Bleomycin results in increased expression of SERPINE1 protein] (PMID 35716765)
- lenabasum inhibits the reaction [Bleomycin results in decreased expression of SERPINE1 protein] (PMID 30825431)
- [TNF protein affects the susceptibility to Bleomycin] which affects the expression of SFTPB protein (PMID 33647319)
- Bleomycin promotes the reaction [SFTPD protein binds to SFTPD protein binds to SFTPD protein] (PMID 26526764)
- N-((3-(aminomethyl)phenyl)methyl)ethanimidamide inhibits the reaction [Bleomycin results in increased metabolism of SFTPD protein] (PMID 26526764)
- [TNF protein affects the susceptibility to Bleomycin] which affects the expression of SFTPD protein (PMID 33647319)
- Resveratrol inhibits the reaction [Bleomycin results in decreased expression of SIRT1 mRNA] (PMID 25707573)
- Resveratrol inhibits the reaction [Bleomycin results in decreased expression of SIRT1 protein] (PMID 25707573)
- Cannabidiol analog inhibits the reaction [Bleomycin results in decreased expression of SLC6A15 mRNA] (PMID 30825431)
- lenabasum inhibits the reaction [Bleomycin results in decreased expression of SLC6A15 mRNA] (PMID 30825431)
- Cannabidiol analog inhibits the reaction [Bleomycin results in decreased expression of SLC7A1 mRNA] (PMID 30825431)
- lenabasum inhibits the reaction [Bleomycin results in decreased expression of SLC7A1 mRNA] (PMID 30825431)
- SLCO2A1 gene mutant form results in increased susceptibility to Bleomycin (PMID 32828905)
- [SLCO2A1 gene mutant form results in increased susceptibility to Bleomycin] which results in increased expression of TNF mRNA (PMID 32828905)
- Cannabidiol analog inhibits the reaction [Bleomycin results in increased expression of SLPI mRNA] (PMID 30825431)
- lenabasum inhibits the reaction [Bleomycin results in increased expression of SLPI mRNA] (PMID 30825431)
- camostat inhibits the reaction [Bleomycin results in increased phosphorylation of SMAD2 protein] (PMID 26599507)
- honokiol inhibits the reaction [Bleomycin results in increased phosphorylation of SMAD2 protein] (PMID 32032644)
- Thioctic Acid inhibits the reaction [Bleomycin results in increased phosphorylation of SMAD2 protein] (PMID 35187969)
- 2-((dimethylamino)methyl)-9-hydroxythieno(2,3-c)isoquinolin-5(4H)-one inhibits the reaction [Bleomycin results in increased phosphorylation of SMAD3 protein] (PMID 27704718)
- honokiol inhibits the reaction [Bleomycin results in increased phosphorylation of SMAD3 protein] (PMID 32032644)
